Curated chemical-gene interactions, Comparative Toxicogenomics Database (part 3 of 4)
Organism: Mus musculus

- [the compound co-treated with LIF protein] results in decreased expression of GDF1 mRNA (PMID 30951980)
- [the compound co-treated with Tretinoin] results in increased expression of GDF1 mRNA (PMID 30951980)
- [the compound co-treated with Tretinoin] results in decreased expression of GGTA1 mRNA (PMID 30951980)
- [the compound co-treated with Tretinoin] results in decreased expression of GPRC5A mRNA (PMID 30951980)
- [the compound co-treated with Tretinoin] results in decreased expression of GSN mRNA (PMID 30951980)
- [the compound co-treated with Tretinoin] results in decreased expression of GXYLT2 mRNA (PMID 30951980)
- [the compound co-treated with LIF protein] affects the expression of H2AC13 mRNA (PMID 30951980)
- [the compound co-treated with Tretinoin] results in increased expression of H2AC13 mRNA (PMID 30951980)
- [the compound co-treated with Tretinoin] results in decreased expression of H2AC14 mRNA (PMID 30951980)
- [the compound co-treated with Tretinoin] affects the expression of H2AC24 mRNA (PMID 30951980)
- [the compound co-treated with LIF protein] results in decreased expression of H2-Q9 mRNA (PMID 30951980)
- [the compound co-treated with Tretinoin] results in decreased expression of H2-Q9 mRNA (PMID 30951980)
- [the compound co-treated with Tretinoin] results in decreased expression of HBEGF mRNA (PMID 30951980)
- [the compound co-treated with Tretinoin] results in decreased expression of HIC1 mRNA (PMID 30951980)
- 2-(4-morpholinyl)-8-phenyl-4H-1-benzopyran-4-one inhibits the reaction [the compound results in increased expression of HIF1A mRNA] (PMID 34147605)
- 2-(4-morpholinyl)-8-phenyl-4H-1-benzopyran-4-one inhibits the reaction [the compound results in increased expression of HIF1A protein] (PMID 34147605)
- Fulvestrant inhibits the reaction [the compound results in increased expression of HIF1A protein] (PMID 34147605)
- [the compound co-treated with LIF protein] results in decreased expression of HIST1H2AF mRNA (PMID 30951980)
- [the compound co-treated with LIF protein] results in decreased expression of HIST2H2AA2 mRNA (PMID 30951980)
- [the compound co-treated with Tretinoin] results in decreased expression of HIST2H2AA2 mRNA (PMID 30951980)
- 2-(4-morpholinyl)-8-phenyl-4H-1-benzopyran-4-one inhibits the reaction [the compound results in increased expression of HK2 mRNA] (PMID 34147605)
- 2-(4-morpholinyl)-8-phenyl-4H-1-benzopyran-4-one inhibits the reaction [the compound results in increased expression of HK2 protein] (PMID 34147605)
- Fulvestrant inhibits the reaction [the compound results in increased expression of HK2 protein] (PMID 34147605)
- [the compound co-treated with Tretinoin] results in decreased expression of HMCN1 mRNA (PMID 30951980)
- [the compound co-treated with Tretinoin] results in decreased expression of HMGA2-PS1 mRNA (PMID 30951980)
- [the compound co-treated with Tretinoin] results in decreased expression of HMOX1 mRNA (PMID 30951980)
- [the compound co-treated with Tretinoin] results in decreased expression of HOXA7 mRNA (PMID 30951980)
- [the compound co-treated with Tretinoin] results in decreased expression of HOXB5OS mRNA (PMID 30951980)
- [the compound co-treated with Tretinoin] results in decreased expression of HSPB1 mRNA (PMID 30951980)
- [the compound co-treated with LIF protein] results in decreased expression of HSPG2 mRNA (PMID 30951980)
- [the compound co-treated with Tretinoin] results in decreased expression of HSPG2 mRNA (PMID 30951980)
- [the compound co-treated with Tretinoin] results in decreased expression of HYAL1 mRNA (PMID 30951980)
- [the compound co-treated with Tretinoin] results in decreased expression of ICAM1 mRNA (PMID 30951980)
- [the compound co-treated with Tretinoin] results in decreased expression of IFITM3 mRNA (PMID 30951980)
- [the compound co-treated with Tretinoin] results in decreased expression of IFT70A2 mRNA (PMID 30951980)
- [the compound co-treated with Tretinoin] results in decreased expression of IGF1 mRNA (PMID 30951980)
- [the compound co-treated with Tretinoin] results in decreased expression of IGF2 mRNA (PMID 30951980)
- [the compound co-treated with Tretinoin] results in decreased expression of IGFBP3 mRNA (PMID 30951980)
- [the compound co-treated with Tretinoin] results in increased expression of IGSF11 mRNA (PMID 30951980)
- the compound results in increased expression of [IL12A protein binds to IL12B protein] (PMID 35278557)
- 2-(4-morpholinyl)-8-phenyl-4H-1-benzopyran-4-one inhibits the reaction [the compound results in increased secretion of IL1B protein] (PMID 34147605)
- Deoxyglucose inhibits the reaction [the compound results in increased secretion of IL1B protein] (PMID 34147605)
- Fulvestrant inhibits the reaction [the compound results in increased secretion of IL1B protein] (PMID 34147605)
- [the compound co-treated with Tretinoin] results in increased expression of IL21R mRNA (PMID 30951980)
- 2-(4-morpholinyl)-8-phenyl-4H-1-benzopyran-4-one inhibits the reaction [the compound results in increased secretion of IL6 protein] (PMID 34147605)
- Deoxyglucose inhibits the reaction [the compound results in increased secretion of IL6 protein] (PMID 34147605)
- Fulvestrant inhibits the reaction [the compound results in increased secretion of IL6 protein] (PMID 34147605)
- [the compound co-treated with Tretinoin] results in decreased expression of INHBA mRNA (PMID 30951980)
- [the compound co-treated with Tretinoin] results in increased expression of ISL2 mRNA (PMID 30951980)
- [the compound co-treated with Tretinoin] results in decreased expression of ITGA1 mRNA (PMID 30951980)
- [the compound co-treated with Tretinoin] results in decreased expression of ITGA5 mRNA (PMID 30951980)
- [the compound co-treated with Tretinoin] results in decreased expression of ITGAV mRNA (PMID 30951980)
- [the compound co-treated with Tretinoin] results in decreased expression of ITGB4 mRNA (PMID 30951980)
- [the compound co-treated with Tretinoin] results in decreased expression of ITGB5 mRNA (PMID 30951980)
- [the compound co-treated with Tretinoin] results in decreased expression of ITPRIPL2 mRNA (PMID 30951980)
- [the compound co-treated with Tretinoin] results in decreased expression of JUNB mRNA (PMID 30951980)
- [the compound co-treated with Tretinoin] results in decreased expression of KCNK1 mRNA (PMID 30951980)
- [the compound co-treated with Tretinoin] results in decreased expression of KDELR3 mRNA (PMID 30951980)
- [the compound co-treated with Tretinoin] results in decreased expression of KLF4 mRNA (PMID 30951980)
- [the compound co-treated with Tretinoin] results in decreased expression of KLF5 mRNA (PMID 30951980)
- [the compound co-treated with Tretinoin] results in decreased expression of KRT15 mRNA (PMID 30951980)
- [the compound co-treated with Tretinoin] results in decreased expression of KRT18 mRNA (PMID 30951980)
- [the compound co-treated with Tretinoin] results in decreased expression of KRT19 mRNA (PMID 30951980)
- [the compound co-treated with Tretinoin] results in decreased expression of KRT7 mRNA (PMID 30951980)
- [the compound co-treated with Tretinoin] results in decreased expression of KRT8 mRNA (PMID 30951980)
- [the compound co-treated with Tretinoin] results in decreased expression of KRTCAP2 mRNA (PMID 30951980)
- [the compound co-treated with Tretinoin] results in decreased expression of LAD1 mRNA (PMID 30951980)
- [the compound co-treated with Tretinoin] results in decreased expression of LAMA5 mRNA (PMID 30951980)
- [the compound co-treated with Tretinoin] results in decreased expression of LAMB1 mRNA (PMID 30951980)
- [the compound co-treated with Tretinoin] results in decreased expression of LAMC1 mRNA (PMID 30951980)
- [the compound co-treated with Tretinoin] results in decreased expression of LAMC2 mRNA (PMID 30951980)
- [the compound co-treated with Tretinoin] results in decreased expression of LDLRAD4 mRNA (PMID 30951980)
- [the compound co-treated with Tretinoin] results in decreased expression of LGALS1 mRNA (PMID 30951980)
- [the compound co-treated with LIF protein] affects the expression of MIR8114 mRNA (PMID 30951980)
- [the compound co-treated with LIF protein] results in decreased expression of COXFA4L2 mRNA (PMID 30951980)
- [the compound co-treated with LIF protein] results in decreased expression of LRRC31 mRNA (PMID 30951980)
- [the compound co-treated with LIF protein] results in decreased expression of NUPR1 mRNA (PMID 30951980)
- [the compound co-treated with LIF protein] results in decreased expression of PTH1R mRNA (PMID 30951980)
- [the compound co-treated with LIF protein] results in decreased expression of PTPRT mRNA (PMID 30951980)
- [the compound co-treated with LIF protein] results in decreased expression of TMEM254 mRNA (PMID 30951980)
- [the compound co-treated with LIF protein] results in increased expression of MEG3 mRNA (PMID 30951980)
- [the compound co-treated with LIF protein] results in increased expression of MOAP1 mRNA (PMID 30951980)
- [the compound co-treated with LIF protein] results in increased expression of NEAT1 mRNA (PMID 30951980)
- [the compound co-treated with LIF protein] results in increased expression of PBLD1 mRNA (PMID 30951980)
- [the compound co-treated with LIF protein] results in increased expression of PLA2G4B mRNA (PMID 30951980)
- [the compound co-treated with LIF protein] results in increased expression of SNHG11 mRNA (PMID 30951980)
- [the compound co-treated with LIF protein] results in increased expression of SNHG14 mRNA (PMID 30951980)
- [the compound co-treated with LIF protein] results in increased expression of SNHG3 mRNA (PMID 30951980)
- [the compound co-treated with LIF protein] results in increased expression of TMEM254 mRNA (PMID 30951980)
- [the compound co-treated with Tretinoin] results in increased expression of LIN28A mRNA (PMID 30951980)
- [the compound co-treated with Tretinoin] results in decreased expression of LMO7 mRNA (PMID 30951980)
- [the compound co-treated with Tretinoin] results in decreased expression of LMOD1 mRNA (PMID 30951980)
- [the compound co-treated with Tretinoin] results in decreased expression of LOX mRNA (PMID 30951980)
- [the compound co-treated with Tretinoin] results in decreased expression of LOXL1 mRNA (PMID 30951980)
- [the compound co-treated with Tretinoin] results in decreased expression of LOXL2 mRNA (PMID 30951980)
- [the compound co-treated with Tretinoin] results in decreased expression of LRIG3 mRNA (PMID 30951980)
- [the compound co-treated with Tretinoin] results in decreased expression of LRRC15 mRNA (PMID 30951980)
- [the compound co-treated with Tretinoin] results in decreased expression of LRRC17 mRNA (PMID 30951980)
- [the compound co-treated with Tretinoin] results in decreased expression of LRRK1 mRNA (PMID 30951980)
- [the compound co-treated with Tretinoin] results in decreased expression of LSP1 mRNA (PMID 30951980)
- [the compound co-treated with Tretinoin] results in decreased expression of LSR mRNA (PMID 30951980)
- [the compound co-treated with Tretinoin] results in decreased expression of LTBP1 mRNA (PMID 30951980)
- [the compound co-treated with Tretinoin] results in decreased expression of MACC1 mRNA (PMID 30951980)
- [the compound co-treated with Tretinoin] results in decreased expression of MAL2 mRNA (PMID 30951980)
- [the compound co-treated with Tretinoin] results in decreased expression of MAN1A mRNA (PMID 30951980)
- [the compound co-treated with Tretinoin] results in decreased expression of MAN2A1 mRNA (PMID 30951980)
- the compound results in decreased expression of and affects the localization of MAPK1 protein modified form (PMID 29102535)
- the compound results in decreased expression of and affects the localization of MAPK3 protein modified form (PMID 29102535)
- [the compound co-treated with Tretinoin] results in decreased expression of MARCKSL1-PS4 mRNA (PMID 30951980)
- [the compound co-treated with Tretinoin] results in decreased expression of MIR124A-1HG mRNA (PMID 30951980)
- [the compound co-treated with Tretinoin] results in increased expression of MIR686 mRNA (PMID 30951980)
- [the compound co-treated with Tretinoin] results in decreased expression of MIR8114 mRNA (PMID 30951980)
- [the compound co-treated with Tretinoin] results in decreased expression of MIR9-3HG mRNA (PMID 30951980)
- [the compound co-treated with Tretinoin] results in decreased expression of MIRA mRNA (PMID 30951980)
- [the compound co-treated with Tretinoin] results in decreased expression of MMP14 mRNA (PMID 30951980)
- [the compound co-treated with Tretinoin] results in decreased expression of MMP2 mRNA (PMID 30951980)
- [the compound co-treated with Tretinoin] results in decreased expression of MMP23 mRNA (PMID 30951980)
- [the compound co-treated with Tretinoin] results in increased expression of MOAP1 mRNA (PMID 30951980)
- [the compound co-treated with Tretinoin] results in decreased expression of MPZL2 mRNA (PMID 30951980)
- [the compound co-treated with Tretinoin] results in decreased expression of MSRB3 mRNA (PMID 30951980)
- [the compound co-treated with Tretinoin] results in decreased expression of MT1 mRNA (PMID 30951980)
- [the compound co-treated with Tretinoin] results in decreased expression of MYH11 mRNA (PMID 30951980)
- [the compound co-treated with Tretinoin] results in decreased expression of MYH9 mRNA (PMID 30951980)
- [the compound co-treated with Tretinoin] results in decreased expression of MYL9 mRNA (PMID 30951980)
- [the compound co-treated with Tretinoin] results in decreased expression of MYOF mRNA (PMID 30951980)
- [the compound co-treated with Tretinoin] results in decreased expression of NFIB mRNA (PMID 30951980)
- [the compound co-treated with Tretinoin] results in decreased expression of NFIX mRNA (PMID 30951980)
- [the compound co-treated with Tretinoin] results in decreased expression of NGF mRNA (PMID 30951980)
- [the compound co-treated with Tretinoin] results in decreased expression of NID1 mRNA (PMID 30951980)
- [the compound co-treated with Tretinoin] results in increased expression of NKX6-3 mRNA (PMID 30951980)
- [the compound co-treated with Tretinoin] results in decreased expression of NPNT mRNA (PMID 30951980)
- [the compound co-treated with Tretinoin] results in decreased expression of NPPB mRNA (PMID 30951980)
- [the compound co-treated with Tretinoin] results in decreased expression of NPR3 mRNA (PMID 30951980)
- [the compound co-treated with Tretinoin] results in decreased expression of NPTXR mRNA (PMID 30951980)
- [the compound co-treated with Tretinoin] results in decreased expression of NR3C1 mRNA (PMID 30951980)
- [the compound co-treated with Tretinoin] results in increased expression of NR6A1 mRNA (PMID 30951980)
- [the compound co-treated with Tretinoin] results in decreased expression of NUPR1 mRNA (PMID 30951980)
- [the compound co-treated with Tretinoin] results in decreased expression of OAZ1 mRNA (PMID 30951980)
- [the compound co-treated with Tretinoin] results in decreased expression of OLFML2B mRNA (PMID 30951980)
- [the compound co-treated with Tretinoin] results in decreased expression of OMD mRNA (PMID 30951980)
- [the compound co-treated with Tretinoin] results in increased expression of ONECUT3 mRNA (PMID 30951980)
- [the compound co-treated with Tretinoin] results in decreased expression of OSMR mRNA (PMID 30951980)
- [the compound co-treated with Tretinoin] results in increased expression of PAKAP mRNA (PMID 30951980)
- [the compound co-treated with Tretinoin] results in decreased expression of PAPPA mRNA (PMID 30951980)
- [the compound co-treated with Tretinoin] results in decreased expression of PAX8 mRNA (PMID 30951980)
- [the compound co-treated with Tretinoin] results in decreased expression of PCOLCE mRNA (PMID 30951980)
- [the compound co-treated with Tretinoin] results in decreased expression of PDE3A mRNA (PMID 30951980)
- [the compound co-treated with Tretinoin] results in decreased expression of PDGFRA mRNA (PMID 30951980)
- [the compound co-treated with Tretinoin] results in decreased expression of PDGFRB mRNA (PMID 30951980)
- [the compound co-treated with Tretinoin] results in decreased expression of PENK mRNA (PMID 30951980)
- [the compound co-treated with Tretinoin] results in decreased expression of PERP mRNA (PMID 30951980)
- [the compound co-treated with Tretinoin] results in decreased expression of PGA5 mRNA (PMID 30951980)
- [the compound co-treated with Tretinoin] results in decreased expression of PGM5 mRNA (PMID 30951980)
- [the compound co-treated with Tretinoin] results in decreased expression of PIEZO1 mRNA (PMID 30951980)
- [the compound co-treated with Tretinoin] results in decreased expression of PIEZO2 mRNA (PMID 30951980)
- 2-(4-morpholinyl)-8-phenyl-4H-1-benzopyran-4-one inhibits the reaction [the compound results in increased expression of PKM mRNA] (PMID 34147605)
- 2-(4-morpholinyl)-8-phenyl-4H-1-benzopyran-4-one inhibits the reaction [the compound results in increased expression of PKM protein] (PMID 34147605)
- Fulvestrant inhibits the reaction [the compound results in increased expression of PKM protein] (PMID 34147605)
- [the compound co-treated with Tretinoin] results in decreased expression of PKP2 mRNA (PMID 30951980)
- [Dietary Fats co-treated with the compound] results in decreased expression of PLA2G12A mRNA (PMID 36632902)
- [Dietary Fats co-treated with the compound] results in decreased expression of PLA2G4C mRNA (PMID 36632902)
- [the compound co-treated with Tretinoin] results in decreased expression of PLA2G7 mRNA (PMID 30951980)
- [the compound co-treated with Tretinoin] results in decreased expression of PLAU mRNA (PMID 30951980)
- [Dietary Fats co-treated with the compound] results in increased expression of PNPLA3 mRNA (PMID 36632902)
- [the compound co-treated with Tretinoin] results in decreased expression of POSTN mRNA (PMID 30951980)
- [the compound co-treated with Tretinoin] results in decreased expression of PPIC mRNA (PMID 30951980)
- [the compound co-treated with Tretinoin] results in decreased expression of PPL mRNA (PMID 30951980)
- [the compound co-treated with Tretinoin] results in increased expression of PPP1R2-PS3 mRNA (PMID 30951980)
- [the compound co-treated with Tretinoin] results in increased expression of PREX2 mRNA (PMID 30951980)
- [the compound co-treated with Tretinoin] results in decreased expression of PRND mRNA (PMID 30951980)
- [the compound co-treated with Tretinoin] results in decreased expression of PROS1 mRNA (PMID 30951980)
- [the compound co-treated with Tretinoin] results in decreased expression of PRRX1 mRNA (PMID 30951980)
- [the compound co-treated with Tretinoin] results in decreased expression of PRX mRNA (PMID 30951980)
- [the compound co-treated with Tretinoin] results in decreased expression of PTGS2 mRNA (PMID 30951980)
- [the compound co-treated with Tretinoin] results in decreased expression of PTPN14 mRNA (PMID 30951980)
- [the compound co-treated with Tretinoin] results in decreased expression of PTPRV mRNA (PMID 30951980)
- [the compound co-treated with Tretinoin] results in decreased expression of PTRF mRNA (PMID 30951980)
- [the compound co-treated with Tretinoin] results in decreased expression of PWWP4B mRNA (PMID 30951980)
- [the compound co-treated with Tretinoin] results in decreased expression of RBPMS mRNA (PMID 30951980)
- [the compound co-treated with Tretinoin] results in decreased expression of RHOC mRNA (PMID 30951980)
- [the compound co-treated with Tretinoin] results in decreased expression of RN28S1 mRNA (PMID 30951980)
- [the compound co-treated with Tretinoin] results in decreased expression of RNASET2B mRNA (PMID 30951980)
- [the compound co-treated with Tretinoin] results in decreased expression of RNF128 mRNA (PMID 30951980)
- [the compound co-treated with Tretinoin] results in decreased expression of ROR1 mRNA (PMID 30951980)
- [the compound co-treated with Tretinoin] results in decreased expression of ROR2 mRNA (PMID 30951980)
- [the compound co-treated with Tretinoin] results in increased expression of RPL37RT mRNA (PMID 30951980)
- [the compound co-treated with Tretinoin] results in decreased expression of RPS15A-PS4 mRNA (PMID 30951980)
- [the compound co-treated with Tretinoin] results in increased expression of RPS15A-PS6 mRNA (PMID 30951980)
- [the compound co-treated with Tretinoin] results in decreased expression of RUNX1 mRNA (PMID 30951980)
- [the compound co-treated with Tretinoin] results in increased expression of RXRG mRNA (PMID 30951980)
- [the compound co-treated with Tretinoin] results in decreased expression of S100A10 mRNA (PMID 30951980)
- [the compound co-treated with Tretinoin] results in decreased expression of S100A11 mRNA (PMID 30951980)
- [the compound co-treated with Tretinoin] results in decreased expression of S100A6 mRNA (PMID 30951980)
- [the compound co-treated with Tretinoin] results in decreased expression of S1PR3 mRNA (PMID 30951980)
- [the compound co-treated with Tretinoin] results in decreased expression of SARDH mRNA (PMID 30951980)
- [the compound co-treated with Tretinoin] results in decreased expression of SCARF2 mRNA (PMID 30951980)
- [the compound co-treated with Tretinoin] results in decreased expression of SEC24D mRNA (PMID 30951980)
- [the compound co-treated with Tretinoin] results in decreased expression of SEMA3E mRNA (PMID 30951980)
- [the compound co-treated with Tretinoin] results in decreased expression of SERPINE1 mRNA (PMID 30951980)
- [the compound co-treated with Tretinoin] results in decreased expression of SERPINE2 mRNA (PMID 30951980)
- [the compound co-treated with Tretinoin] results in decreased expression of SERPINF1 mRNA (PMID 30951980)
- [the compound co-treated with Tretinoin] results in decreased expression of SERPINH1 mRNA (PMID 30951980)
- [the compound co-treated with Tretinoin] results in decreased expression of SFN mRNA (PMID 30951980)
- [the compound co-treated with Tretinoin] results in decreased expression of SLC12A4 mRNA (PMID 30951980)
- 2-(4-morpholinyl)-8-phenyl-4H-1-benzopyran-4-one inhibits the reaction [the compound results in increased expression of SLC2A1 mRNA] (PMID 34147605)
- 2-(4-morpholinyl)-8-phenyl-4H-1-benzopyran-4-one inhibits the reaction [the compound results in increased expression of SLC2A1 protein] (PMID 34147605)
- Fulvestrant inhibits the reaction [the compound results in increased expression of SLC2A1 protein] (PMID 34147605)
- [the compound co-treated with Tretinoin] results in decreased expression of SLC38A4 mRNA (PMID 30951980)
- [the compound co-treated with Tretinoin] results in decreased expression of SLC4A11 mRNA (PMID 30951980)
- [the compound co-treated with Tretinoin] results in increased expression of SLC6A11 mRNA (PMID 30951980)
- [the compound co-treated with Tretinoin] results in decreased expression of SLC9A8 mRNA (PMID 30951980)
- [the compound co-treated with Tretinoin] results in decreased expression of SLCO2A1 mRNA (PMID 30951980)
- [the compound co-treated with Tretinoin] results in decreased expression of SMCO1 mRNA (PMID 30951980)
- [the compound co-treated with Tretinoin] results in decreased expression of SMOC2 mRNA (PMID 30951980)
- [the compound co-treated with Tretinoin] results in decreased expression of SNHG11 mRNA (PMID 30951980)
- [the compound co-treated with Tretinoin] results in decreased expression of SNURF mRNA (PMID 30951980)
- [the compound co-treated with Tretinoin] results in decreased expression of SOHLH2 mRNA (PMID 30951980)
- [the compound co-treated with Tretinoin] results in increased expression of SOX14 mRNA (PMID 30951980)
- [the compound co-treated with Tretinoin] results in decreased expression of SPARC mRNA (PMID 30951980)
- [the compound co-treated with Tretinoin] results in decreased expression of SPHKAP mRNA (PMID 30951980)
- [the compound co-treated with Tretinoin] results in decreased expression of SPINT1 mRNA (PMID 30951980)
- [the compound co-treated with Tretinoin] results in decreased expression of SPINT2 mRNA (PMID 30951980)
- [the compound co-treated with Tretinoin] results in decreased expression of SPP1 mRNA (PMID 30951980)
- [the compound co-treated with Tretinoin] results in decreased expression of SRGN mRNA (PMID 30951980)
- [the compound co-treated with Tretinoin] results in decreased expression of ST14 mRNA (PMID 30951980)
- [the compound co-treated with Tretinoin] results in decreased expression of STRA8 mRNA (PMID 30951980)
- [the compound co-treated with Tretinoin] results in decreased expression of SVEP1 mRNA (PMID 30951980)
- [the compound co-treated with Tretinoin] results in decreased expression of SYTL2 mRNA (PMID 30951980)
- [the compound co-treated with Tretinoin] results in decreased expression of TACSTD2 mRNA (PMID 30951980)
- [the compound co-treated with Tretinoin] results in decreased expression of TAGLN mRNA (PMID 30951980)
- [the compound co-treated with Tretinoin] results in decreased expression of TAGLN2 mRNA (PMID 30951980)
- [the compound co-treated with Tretinoin] results in decreased expression of TANC1 mRNA (PMID 30951980)
- [the compound co-treated with Tretinoin] results in decreased expression of TEDDM1B mRNA (PMID 30951980)
- [the compound co-treated with Tretinoin] results in decreased expression of TEX19.1 mRNA (PMID 30951980)
- [the compound co-treated with Tretinoin] results in decreased expression of TGFB1 mRNA (PMID 30951980)
- [the compound co-treated with Tretinoin] results in decreased expression of TGFB2 mRNA (PMID 30951980)
- [the compound co-treated with Tretinoin] results in decreased expression of TGFB3 mRNA (PMID 30951980)
- [the compound co-treated with Tretinoin] results in decreased expression of TGFBI mRNA (PMID 30951980)
- [the compound co-treated with Tretinoin] results in decreased expression of TGFBR2 mRNA (PMID 30951980)
- [the compound co-treated with Tretinoin] results in decreased expression of THBS1 mRNA (PMID 30951980)
- [the compound co-treated with Tretinoin] results in decreased expression of THBS2 mRNA (PMID 30951980)
- [the compound co-treated with Tretinoin] results in decreased expression of TIMP1 mRNA (PMID 30951980)
- [the compound co-treated with Tretinoin] results in decreased expression of TIMP3 mRNA (PMID 30951980)
- [the compound co-treated with Tretinoin] results in decreased expression of TINAGL1 mRNA (PMID 30951980)
- [the compound co-treated with Tretinoin] results in decreased expression of TMBIM1 mRNA (PMID 30951980)
- [the compound co-treated with Tretinoin] results in decreased expression of TMC7 mRNA (PMID 30951980)
- [the compound co-treated with Tretinoin] results in decreased expression of TMEM119 mRNA (PMID 30951980)
- [the compound co-treated with Tretinoin] results in decreased expression of TMEM254 mRNA (PMID 30951980)
- [the compound co-treated with Tretinoin] results in increased expression of TMEM254 mRNA (PMID 30951980)
- [the compound co-treated with Tretinoin] results in decreased expression of TMEM258 mRNA (PMID 30951980)
- [the compound co-treated with Tretinoin] results in decreased expression of TMSB15B2 mRNA (PMID 30951980)
- [the compound co-treated with Tretinoin] results in decreased expression of TMTC3 mRNA (PMID 30951980)
- [the compound co-treated with Tretinoin] results in decreased expression of TNC mRNA (PMID 30951980)
- 2-(4-morpholinyl)-8-phenyl-4H-1-benzopyran-4-one inhibits the reaction [the compound results in increased secretion of TNF protein] (PMID 34147605)
- Deoxyglucose inhibits the reaction [the compound results in increased secretion of TNF protein] (PMID 34147605)
- Fulvestrant inhibits the reaction [the compound results in increased secretion of TNF protein] (PMID 34147605)
- [the compound co-treated with Tretinoin] results in decreased expression of TNFRSF10B mRNA (PMID 30951980)
- [the compound co-treated with Tretinoin] results in decreased expression of TNFRSF12A mRNA (PMID 30951980)
- [the compound co-treated with Tretinoin] results in decreased expression of TNFRSF1A mRNA (PMID 30951980)
- [the compound co-treated with Tretinoin] results in decreased expression of TPM1 mRNA (PMID 30951980)
- [the compound co-treated with Tretinoin] results in decreased expression of TPM2 mRNA (PMID 30951980)
- [the compound co-treated with Tretinoin] results in decreased expression of TRIM16 mRNA (PMID 30951980)
- [the compound co-treated with Tretinoin] results in decreased expression of TRIM29 mRNA (PMID 30951980)
- [the compound co-treated with Tretinoin] results in increased expression of UBALD2 mRNA (PMID 30951980)
- [the compound co-treated with Tretinoin] results in decreased expression of UNC5B mRNA (PMID 30951980)
- [the compound co-treated with Tretinoin] results in decreased expression of VASN mRNA (PMID 30951980)
- [the compound co-treated with Tretinoin] results in decreased expression of WFDC2 mRNA (PMID 30951980)
- [the compound co-treated with Tretinoin] results in decreased expression of ZDHHC4 mRNA (PMID 30951980)

Compound: bisphenol F (MeSH C000611646)
